Pathway figure: Localized ROS dynamics induced by CIRT
Paper: Carbon ion radiotherapy and radiation-induced lung injury: clinical evidence, mechanistic insights, and future directions. Yiqin Qiu, et al. Front Oncol. 2026 May 29;16(NA). PMC13259844, F3

Caption: Localized ROS dynamics induced by CIRT. CIRT induces highly localized ROS generation along particle tracks. In-track cells (left) form dense ROS clusters under high-LET conditions, where elevated ·OH concentrations support oxygen-independent H2O2 production. Although H2O2 can partially diffuse outward, its concentration remains insufficient to activate pro-survival signaling pathways. Off-track cells (right), the distribution of ROS is sparse and insufficient to mediate HIF-1α stabilization or activate the PI3K/AKT/mTOR pathway. ROS, Reactive Oxygen Species; LET, Linear Energy Transfer; ·OH, hydroxyl radical; H2O2, hydrogen peroxide; HIF-1α, Hypoxia-inducible factor-1 alpha; PI3K, Phosphatidylinositol 3-kinase; AKT, Protein kinase B; mTOR, mechanistic target of rapamycin
